L-cysteine biosynthesis in Buchnera aphidicola subsp. Baizongia pistaciae (strain Bp)

Class: Amino-acid biosynthesis

Sub-pathway: L-cysteine from L-serine
Step 1 of 2: Serine acetyltransferase, gene cysE (bbp_051), UniProt Q89B11, EC 2.3.1.30
  L-serine + acetyl-CoA = O-acetyl-L-serine + CoA [RHEA:24560]
  Location: Cytoplasm
